Left side:
- minocycline [minocycline zwitterion] (inside): CHEBI:77906; formula C23H27N3O7, charge 0; SMILES CN(C)c1ccc(O)c2c1C[C@H]1C[C@H]3[C@H]([NH+](C)C)C([O-])=C(C(N)=O)C(=O)[C@@]3(O)C(O)=C1C2=O
- H(+) [hydron] (outside): CHEBI:15378; formula H, charge 1; SMILES [H+]
Right side:
- minocycline [minocycline zwitterion] (outside): CHEBI:77906; formula C23H27N3O7, charge 0; SMILES CN(C)c1ccc(O)c2c1C[C@H]1C[C@H]3[C@H]([NH+](C)C)C([O-])=C(C(N)=O)C(=O)[C@@]3(O)C(O)=C1C2=O
- H(+) [hydron] (inside): CHEBI:15378; formula H, charge 1; SMILES [H+]
Reaction SMILES (left to right): [H][C@@]12CC3=C(C(=O)/C1=C(\O)[C@]1(O)C(=O)C(C(N)=O)=C([O-])[C@@H]([NH+](C)C)[C@]1([H])C2)C(O)=CC=C3N(C)C.[H+]>>[H][C@@]12CC3=C(C(=O)/C1=C(\O)[C@]1(O)C(=O)C(C(N)=O)=C([O-])[C@@H]([NH+](C)C)[C@]1([H])C2)C(O)=CC=C3N(C)C.[H+]
Status: approved, transport across a membrane, chemically balanced.

Literature: PMID:13129936, PMID:20212112

These participants make up RHEA:35163: minocycline(in) + H(+)(out) = minocycline(out) + H(+)(in)
